Relations of Homo sapiens ZNF528-AS1 in Comparative Toxicogenomics Database, through Pathway Commons

ZNF528-AS1 is affected by doxorubicin [PMID 29803840]; sodium arsenite [PMID 34032870]; valproic acid [PMID 26272509, 28001369].